Regulon: CssR regulon
Organism: Bacillus subtilis 168
Source: DBTBS 4.1
Positions: relative to the transcription start
None
Regulator gene: folding stress-sensitive two-component response regulator
Factor type: two-component response regulator
Consensus sequence: A/GGTCAAA NAN A/GGTCAAA

Activated targets (4):
Operon cssRS
  - cssR, folding stress-sensitive two-component response regulator: SigA promoter, site TGGGATAAAAATGAAAAGAATATGTGAAATTATGAAAA at -76:-39, Darmon E, et al. (2002): PE RG
  - cssS, folding stress-sensitive two-component sensor histidine kinase
- htrA, membrane bound serine protease Do, quality control protease and chaperone (heat-shock protein): SigA promoter, Hyyrylainen HL, et al. (2001): RG
- yvtA: Darmon E, et al. (2002): RG
